DIAPH1: innate immunity interactions
Curated in InnateDB. Organism: Homo sapiens.

Ubiquitination reaction involving DIAPH1 and UBB (ubiquitination reaction). ubiquitinase assay, T cell, T-lymphocyte cell line, PMID 24816145